Organism: Homo sapiens

Regulation collected from pathway and interaction resources:
APP (Amyloid-beta precursor protein) inhibits [this gene product] [HINT, HPRD, InnateDB, KEGG, SPIKE; PMID 21244100, 21832049, 8473906, 16713569]
PRKCD (Protein kinase C delta type) acts on [this gene product] [PhosphoSite, REACH, Sparser, iPTMnet; PMID 23653351, 27129213, 25399565, 25859407]
PRKAA1 (5'-AMP-activated protein kinase catalytic subunit alpha-1) activates [this gene product] [PhosphoSite, SIGNOR, Sparser, iPTMnet; PMID 18183946, 26626483, 32370188]
TBK1 (Serine/threonine-protein kinase TBK1) acts on [this gene product] [HINT, PhosphoPoint, SPIKE; PMID 14743216, 17599067, 17145710]
AKT2 (RAC-beta serine/threonine-protein kinase) acts on [this gene product] [PhosphoSite, REACH, RLIMS-P, Sparser, iPTMnet; PMID 21979951, 25859407]
ARNT+HIF1A complex activates [this gene product] [SPIKE; PMID 10542317, 14517667]
MAP3K14 (Mitogen-activated protein kinase kinase kinase 14) acts on [this gene product] [PhosphoPoint, SPIKE; PMID 14743216, 17145710]
MAP3K3 (Mitogen-activated protein kinase kinase kinase 3) acts on [this gene product] [PhosphoPoint, SPIKE; PMID 14743216, 17145710]
PRKCI (Protein kinase C iota type) acts on [this gene product] [HPRD, PhosphoPoint, SPIKE; PMID 11724794, 16713569]
RIPK2 (Receptor-interacting serine/threonine-protein kinase 2) acts on [this gene product] [PhosphoPoint, SPIKE; PMID 14743216, 17145710]
SRC (Proto-oncogene tyrosine-protein kinase Src) acts on [this gene product] [BEL-Large-Corpus, HPRD, PhosphoSite, REACH, RLIMS-P, iPTMnet; PMID 17488287, 32539222]
CAMK1 (Calcium/calmodulin-dependent protein kinase type 1) activates [this gene product] [HPRD, PhosphoPoint, Wang; PMID 15680915]
CAMK2B (Calcium/calmodulin-dependent protein kinase type II subunit beta) acts on [this gene product] [HPRD, PhosphoPoint; PMID 15199064]
CAMK4 (Calcium/calmodulin-dependent protein kinase type IV) acts on [this gene product] [HPRD, PhosphoPoint; PMID 15680915]
CASP1 (Caspase-1) inhibits [this gene product] [SPIKE; PMID 17959595]
EPRS1 (Bifunctional glutamate/proline--tRNA ligase) inhibits [this gene product] [InnateDB, KEGG; PMID 15479637]
FBXW10 (F-box/WD repeat-containing protein 10) activates [this gene product] [SIGNOR; PMID 37450367]
FKBP6 (Inactive peptidyl-prolyl cis-trans isomerase FKBP6) inhibits [this gene product] [HPRD, SPIKE; PMID 19001379]
GLRX (Glutaredoxin-1) inhibits [this gene product] [SPIKE; PMID 12556467]
MYC (Myc proto-oncogene protein) activates [this gene product] [ACSN, Wang; PMID 15199147]
PRKAA1+PRKAA2+PRKAB1+PRKAB2+PRKAG1+PRKAG2+PRKAG3 complex activates [this gene product] [SIGNOR; PMID 26626483]
PRKAG2 (5'-AMP-activated protein kinase subunit gamma-2) acts on [this gene product] [SIGNOR; PMID 26626483]
RAB2A (Ras-related protein Rab-2A) activates [this gene product] [HPRD, InnateDB, Wang; PMID 15485821]
STK4 (Serine/threonine-protein kinase 4) activates [this gene product] [SIGNOR; PMID 23527007]
VRK2 (Serine/threonine-protein kinase VRK2) activates [this gene product] [SIGNOR; PMID 37450367]
Signalling regulators without a cited paper, each acts on [this gene product]: ATM [SPIKE]
Signalling regulators without a cited paper, each activates [this gene product]: CDK4, ESR1, MAX [Wang]; PTK2B, SCYL2 [PhosphoNetworks, Wang]
Signalling regulators without a cited paper, each inhibits [this gene product]: PARP1 [KEGG]
HIF1A (Hypoxia-inducible factor 1-alpha) induces transcription of [this gene product] [ARACNe-GTEx, DoRothEA-A, ExTRI, GEREDB, HOCOMOCO, HTRIdb, KEGG, NTNU.Curated, PAZAR, RegNetwork, TFactS, TFe, TRED, TRRUST, DoRothEA confidence A; PMID 11955624, 12193088, 15132953, 15967517, 19828020, 21338575]
CEBPA (CCAAT/enhancer-binding protein alpha) induces transcription of [this gene product] [DoRothEA-A, GEREDB, HTRI, HTRIdb, TRRUST, DoRothEA confidence A; PMID 12842822, 7864870]
ARNT (Aryl hydrocarbon receptor nuclear translocator) regulates transcription of [this gene product] [PAZAR; PMID 10542317]
BACH1 (Transcription regulator protein BACH1) induces transcription of [this gene product] [SIGNOR; PMID 31257027]
CEBPD (CCAAT/enhancer-binding protein delta) induces transcription of [this gene product] [DoRothEA-A, HTRI, HTRIdb, TRRUST, DoRothEA confidence A; PMID 12842822]
MYC (Myc proto-oncogene protein) induces transcription of [this gene product] [DoRothEA-A, HTRI, HTRIdb, RegNetwork, TRED, DoRothEA confidence A; PMID 12695333]
hsa-miR-644a targets the mRNA of [this gene product] [miRTarBase; PMID 23091630]
Small molecules without a cited paper, each acts on [this gene product]: 2733526, 774 [CancerDrugsDB]
Phosphorylation at Tyr42 by SRC [BEL-Large-Corpus, HPRD, PhosphoSite, REACH, RLIMS-P; PMID 17488287, 32539222]
Phosphorylation at Ser122 by PRKAA1 [PhosphoSite, SIGNOR, Sparser; PMID 26626483, 32370188]; PRKAG2 [SIGNOR; PMID 26626483]; PRKAG1 [SIGNOR; PMID 26626483]; PRKAG3 [SIGNOR; PMID 26626483]; PRKAB1 [SIGNOR; PMID 26626483]; PRKAB2 [SIGNOR; PMID 26626483]; PRKAA2 [SIGNOR; PMID 26626483]
Phosphorylation at Ser151 by VRK2 [SIGNOR; PMID 37450367]
Phosphorylation at Thr237 by AKT2 [PhosphoSite, REACH, RLIMS-P, Sparser; PMID 21979951, 25859407]
Phosphorylation at Ser241 by PRKCD [PhosphoSite]
Phosphorylation at Thr246 by PRKCD [PhosphoSite, REACH, Sparser; PMID 25399565, 25859407]
Binding partners, no direction known: ACTB [HPRD, SPIKE; PMID 11846445, 17145710]; ARL15 [HPRD, SPIKE; PMID 16169070, 16713569]; ATXN1 [HPRD, Lit-BM-17, SPIKE; PMID 8872471, 16713569]; BPGM [HPRD, SPIKE; PMID 9308888, 16713569]; BTBD2 [HPRD, SPIKE; PMID 16169070, 16713569]; DLD [Cui2007, Wang]; DYNLL1 [HPRD, SPIKE; PMID 14760703, 16713569]; EGFR [HINT, HPRD, InnateDB, IntAct, Lit-BM-17, SPIKE; PMID 16799092, 20029029, 24658140, 25402006, 31980649, 23956138, 17145710]; [this gene product] [BioGRID, HINT, HPRD, Lit-BM-17; PMID 16510976, 22134915, 36755111, 1924305, 20392205, 25451934, 31387164, 32802964, 36450447, 37355052, 37487103, 7030790, 957435, 10617673, 11724794, 21988832]; GAS7 [DOMINO, SPIKE; PMID 16055720]; GRM1 [HPRD, SPIKE; PMID 9886087, 16713569]; HSPB1 [Cui2007, Wang]; KAT5 [HPRD, SPIKE; PMID 15383276, 16713569]; LAMA4 [HPRD, SPIKE; PMID 16169070, 16713569]; LAMTOR5 [HPRD, SPIKE; PMID 16169070, 16713569]; MYOC [HPRD, Lit-BM-17; PMID 16289162]; NONO [SPIKE; PMID 19650766]; PAFAH1B3 [HPRD, SPIKE; PMID 16169070, 16713569]; PCDHA4 [HPRD, SPIKE; PMID 16169070, 16713569]; PDIA2 [HPRD, SPIKE; PMID 11488911, 16713569]; PGK1 [BioGRID, HPRD, Lit-BM-17, SPIKE; PMID 9308888, 8075252, 20392205, 16713569]; PLD2 [HPRD, SPIKE; PMID 12753082, 16713569]; PRDX1 [HPRD, SPIKE; PMID 16169070, 16713569]; PREP [IntAct, Lit-BM-17; PMID 23348613]; PSMD11 [HPRD, SPIKE; PMID 16169070, 16713569]; RPA2 [HPRD, Lit-BM-17, SPIKE; PMID 16169070, 24332808, 16713569]; S100A6 [HPRD, SPIKE; PMID 1999197, 16713569]; S100A8 [IntAct, Lit-BM-17; PMID 25417112]; SERPINB9 [HPRD, SPIKE; PMID 16169070, 16713569]; SFPQ [SPIKE; PMID 19650766]
Binding partners, no direction known: SIAH1 [BioGRID, HPRD; PMID 22534308, 26438826, 15951807]; SLC2A1 [HPRD, SPIKE; PMID 2394733, 16713569]; SNCA [BioGRID, HINT, Lit-BM-17; PMID 15673432, 21900206]; TK1 [HPRD, Lit-BM-17, SPIKE; PMID 16169070, 21900206, 16713569]; TPPP [HPRD, SPIKE; PMID 17027006]; TXN [HINT, IntAct, SPIKE; PMID 17353931, 32814053, 17145710]

Intercellular roles and location: intracellular
NetPath pathways: Androgen receptor (AR)

Target: GAPDH
Identifier: P04406
Protein name: Glyceraldehyde-3-phosphate dehydrogenase